iCstr1054FB23 (BioModels MODEL2304270001): Glycerolipid metabolism
Organism: Corynebacterium striatum
10 reactions and 16 genes.

- D-Glyceraldehyde + H+ + NADH <=> Glycerol + NAD+ in the default. Alcohol dehydrogenase (glycerol) (EC 1.1.1.21, 1.1.1.72), encoded by I6I11_07350 or I6I11_00535.
- D-Glyceraldehyde + H+ + NADPH <=> Glycerol + NADP+ in the default. Alcohol dehydrogenase  glycerol  NADP (EC 1.1.1.2, 1.1.1.21, 1.1.1.372, 1.1.1.72), encoded by I6I11_01660.
- ATP + Glycerol => ADP + Glycerol 3-phosphate + H+ in the default. Glycerol kinase (EC 2.7.1.30), encoded by I6I11_08155.
- Glycerol 3-phosphate + H2O => Glycerol + Phosphate in the default. Glycerol-3-phosphatase (EC 3.1.3.2, 3.1.3.21), encoded by I6I11_02780 or I6I11_05130.
- ATP + Dihydroxyacetone => ADP + Dihydroxyacetone phosphate + H+ in the default. Dihydroxyacetone kinase (EC 2.7.1.29), encoded by I6I11_05180.
- Dihydroxyacetone + Phosphoenolpyruvate => Dihydroxyacetone phosphate + Pyruvate in the default. Dihydroxyacetone phosphotransferase (EC 2.7.1.121), encoded by (I6I11_03465 and I6I11_03475 and I6I11_03470) or (I6I11_03465 and I6I11_03765 and I6I11_03780).
- D-Glucose 1-phosphate + H+ + UTP => Diphosphate + UDPglucose in the default. UTP-glucose-1-phosphate uridylyltransferase (irreversible) (EC 2.7.7.64, 2.7.7.9), encoded by I6I11_00150.
- D-Glyceraldehyde + H2O + NAD+ => (R)-Glycerate + 2 H+ + NADH in the default. D-Glyceraldehyde dehydrogenase (EC 1.2.1.3), encoded by I6I11_07350 or I6I11_08925.
- ATP + (R)-Glycerate => 3-Phospho-D-glycerate + ADP + H+ in the default. Glycerate kinase (EC 2.7.1.31), encoded by I6I11_03425 or I6I11_04390.
- ATP + (R)-Glycerate => D-Glycerate 2-phosphate + ADP + H+ in the default. Glycerate kinase (EC 2.7.1.165, 2.7.1.31), encoded by I6I11_03425 or I6I11_04390.

Genes: I6I11_07350, I6I11_00535, I6I11_01660, I6I11_05180, I6I11_03465, I6I11_03475, I6I11_03470, I6I11_03765, I6I11_03780, I6I11_02780, I6I11_05130, I6I11_00150, I6I11_08925, I6I11_03425, I6I11_04390, I6I11_08155